Pathway figure: Medicago Sativa L. Saponin‐Driven Lactobacillus Intestinalis Restores Intestinal Stemness in Naturally Aged Mice via the Bile Acid‐FXR‐Wnt Signaling Axis
Paper: Medicago Sativa L. Saponin‐Driven Lactobacillus Intestinalis Restores Intestinal Stemness in Naturally Aged Mice via the Bile Acid‐FXR‐Wnt Signaling Axis. Mengqi Liu, et al. Adv Sci (Weinh). 2026 Jan;13(4). PMC12822443, F9

Caption: L. intestinalis exhibits high abundance and UDCA production capability in the intestines of naturally aged mice undergoing AS treatment. As a regulatory factor, UDCA plays a role in maintaining intestinal stemness and alleviating the progression of intestinal aging. Acting as an FXR antagonist, UDCA inhibits FXR signaling within intestinal epithelial cells, thereby activating the Wnt signaling pathway to sustain intestinal stemness. Specifically, UDCA promotes the binding of β‐catenin to TCF4 by inhibiting the transcriptional activity of FXR, which blocks the interaction between FXR and β‐catenin. This activation of the Wnt signaling pathway enhances the transcription of target genes, thereby maintaining intestinal stemness and mitigating intestinal aging
